Organism: Pseudomonas aeruginosa PAO1
Location: Cytoplasmic Membrane
General function: transmembrane transport

## Gene Ontology
Component: membrane
Process: transmembrane transport

Protein: hypothetical protein (PA1408)